MNXR160369: reaction in the MetaNetX namespace

Reaction: 1,2-dihexadecanoyl-sn-glycerol 3-phosphate (MNXM1092872) + CoA (MNXM727276) = 1-hexadecanoyl-sn-glycerol 3-phosphate (MNXM1093158) + Palmitoyl-CoA (MNXM1093693)
Not balanced or not checked.
Compounds:
- 1,2-dihexadecanoyl-sn-glycerol 3-phosphate (MNXM1092872; biggM:dhex12decg3p)
- CoA (MNXM727276; chebi:57287), C21H32N7O16P3S, charge -4, SMILES CC(C)(COP(=O)([O-])OP(=O)([O-])OC[C@H]1O[C@@H](N2C=NC3=C2N=CN=C3N)[C@H](O)[C@@H]1OP(=O)([O-])[O-])[C@@H](O)C(=O)NCCC(=O)NCCS
- 1-hexadecanoyl-sn-glycerol 3-phosphate (MNXM1093158; biggM:hex1decg3p)
- Palmitoyl-CoA (MNXM1093693; biggM:palmcoa)

The same reaction in each source database:
- BiGG PCHD: Coenzyme A + 1,2-dihexadecanoyl-sn-glycerol 3-phosphate = Palmitoyl-CoA + 1-hexadecanoyl-sn-glycerol 3-phosphate
